Protein: USF2 (upstream transcription factor 2, c-fos interacting)
Organism: Homo sapiens
Source: PhosphoSitePlus regulatory sites
Protein type: DNA-binding; Transcription factor
UniProt: Q15853

Modified sites with a known effect (3):
- S155 phosphorylation: NPFSNGGsPAAEAVS | function: protein stabilization; molecular association, regulation; protein conformation | process: carcinogenesis, induced; cell growth, induced; cell motility, induced; transcription, induced | other binding: DNA (induced) | note: target gene transcription of HO-1, PAI-1, and FAS; Increase in USF2 mRNA expresssion was observed in MDA-MB-231 CDK5 knockout cells | PMID 25238393; 31013770
- S222 phosphorylation: APRTHPYsPKIDGTR | function: protein stabilization | process: carcinogenesis, induced; cell motility, induced; cell growth, induced; transcription, induced | note: Increase in USF2 mRNA expresssion was observed in MDA-MB-231 CDK5 knockout cells | PMID 31013770
- T230 phosphorylation: PKIDGTRtPRDERRR | function: protein stabilization; molecular association, regulation; protein conformation | process: cell motility, induced; transcription, induced | other binding: DNA (induced) | note: target gene transcription of HO-1, PAI-1, and FAS | PMID 25238393
